microRNA: hsa-miR-27a-3p, hsa-miR-30b-5p
Species: Homo sapiens
Database: miRTarBase
Content: experimentally tested microRNA to target interactions; genes are those of the organism named

Repressed targets with strong evidence (1):
- VDR (vitamin D receptor): Luciferase reporter assay (site CCATGGAGGAGTGCTGTTTGTT); PMID 36304947
